Organism: Homo sapiens
Source: CORUM
Cell line: blood cell
Purification: coimmunoprecipitation
Reference: PMID 8871662

Subunits (3):
- CD63 (CD63 molecule): CD63 antigen
- ITGAM (integrin subunit alpha M): Integrin alpha-M
- ITGB2 (integrin subunit beta 2): Integrin beta-2

Complex: ITGAM-ITGB2-CD11 complex
Synonyms: integrin complex
Functions: cell adhesion; signaling
